Pathway figure: Schematic illustration of synthesis of Gamma-aminobutyric acid (GABA) from glutamine directly and via tricarboxylic acid (TCA) cycle metabolism
Paper: Knockout of GAD65 has major impact on synaptic GABA synthesized from astrocyte-derived glutamine. Anne B Walls, et al. J Cereb Blood Flow Metab. 2011 Feb;31(2):494-503. PMC3049505, F6

Caption: Schematic illustration of synthesis of γ-aminobutyric acid (GABA) from glutamine directly and via tricarboxylic acid (TCA) cycle metabolism. Glutamine is converted to glutamate by phosphate-activated glutaminase (PAG) and pathway 1 illustrates direct synthesis of GABA from glutamate in the cytosol. GABA synthesis via this pathway is as indicated governed by both GAD65 and GAD67. Pathway 2 shows the deamination of glutamate and metabolism of α-ketoglutarate in the TCA cycle before GABA synthesis catalyzed by GAD67. GAD, glutamate decarboxylase.
